hsa-miR-5090
Homo sapiens, DIANA-TarBase

Experimentally supported targets (1):
- RPS27L (ribosomal protein S27 like)
